# Double-positive thymocytes
Organism: Homo sapiens
Source: CellTypist, cell subtype

Members (11):
- AQP3, ARPP21, CD1A, CD1B, CD52, CD8A, CD8B, ELOVL4, RAG2, SH3TC1, SMPD3